# C1c-C5a:N1a+*-*+O5a:C1b+C1b-C1b+C1b
KEGG reaction class RC00888 (atom-type changes at the reaction centre, the different atoms and the matched atoms)

Substrate-product pairs:
L-Histidinol phosphate / 3-(Imidazol-4-yl)-2-oxopropyl phosphate
(3S,5S)-3,5-Diaminohexanoate / (S)-5-Amino-3-oxohexanoic acid
6-Acetamido-3-oxohexanoate / 6-Acetamido-3-aminohexanoate

Reactions:
L-Histidinol phosphate + 2-Oxoglutarate <=> 3-(Imidazol-4-yl)-2-oxopropyl phosphate + L-Glutamate (R03243)
(3S,5S)-3,5-Diaminohexanoate + H2O + NAD+ <=> (S)-5-Amino-3-oxohexanoic acid + Ammonia + NADH + H+ (R03349)
6-Acetamido-3-aminohexanoate + 2-Oxoglutarate <=> 6-Acetamido-3-oxohexanoate + L-Glutamate (R04028)

Pathways:
Lysine degradation (rn00310)
Histidine metabolism (rn00340)
Metabolic pathways (rn01100)
Biosynthesis of secondary metabolites (rn01110)
Biosynthesis of amino acids (rn01230)

Orthologs:
histidinol-phosphate aminotransferase [EC:2.6.1.9] (K00817)
L-erythro-3,5-diaminohexanoate dehydrogenase [EC:1.4.1.11] (K18012)
